Relations of Homo sapiens CD160 in Comparative Toxicogenomics Database, through Pathway Commons
Gene-to-gene relations here were derived automatically, often by joining two papers through a shared chemical. They need not mean that one gene acts on the other.

CD160 is affected by CGP 52608 [PMID 28238834]; Zinc deficiency [PMID 22171008]; acrylamide [PMID 32763439]; aflatoxin B1 [PMID 27153756]; aristolochic acid A [PMID 33212167]; benzo[a]pyrene [PMID 22316170, 27901495]; hydroquinone O-beta-D-glucopyranoside [PMID 17103032]; lipopolysaccharide [PMID 18192897]; nickel atom [PMID 23195993]; sodium arsenite [PMID 29301061, 37682722]; valproic acid [PMID 29154799].
CD160 is in a complex with RORA.